Regulation of synaptic assembly at neuromuscular junction enabled by stmn2a and stmn2b Drer
Organism: Danio rerio
Type: Gene Ontology causal activity model
Gene products: stmn2a, stmn2b

Activities:
1. activity of stmn2a [PMID 42522225]
   is causally upstream of or within regulation of synaptic assembly at neuromuscular junction [PMID 42522225]
2. activity of stmn2b [PMID 42522225]
   is causally upstream of or within regulation of synaptic assembly at neuromuscular junction [PMID 42522225]
3. activity of stmn2a [PMID 42522225]
   is causally upstream of or within regulation of neuron projection regeneration [PMID 42522225]
4. activity of stmn2b [PMID 42522225]
   is causally upstream of or within regulation of neuron projection regeneration [PMID 42522225]